MNXR151269: reaction in the MetaNetX namespace

Reaction: an oxidized rusticyanin + e(-) = a reduced rusticyanin
Not balanced or not checked.

The same reaction in each source database:
- MetaCyc RXN-15825: an oxidized rusticyanin + E- => a reduced rusticyanin
- ModelSEED rxn44727: e- + Oxidized-Rusticyanins = Reduced-Rusticyanins
